Pectins (part 6 of 10)
Mus musculus, Comparative Toxicogenomics Database, MeSH D010368

- [perfluorooctane sulfonic acid co-treated with Pectins] results in decreased expression of MFHAS1 mRNA (PMID 36331819)
- [perfluorooctane sulfonic acid co-treated with Pectins] results in decreased expression of MFSD4B1 mRNA (PMID 36331819)
- [perfluorooctane sulfonic acid co-treated with Pectins] results in decreased expression of MGAT1 mRNA (PMID 36331819)
- [perfluorooctane sulfonic acid co-treated with Pectins] results in increased expression of MGEA5 mRNA (PMID 36331819)
- [perfluorooctane sulfonic acid co-treated with Pectins] results in decreased expression of MGLL mRNA (PMID 36331819)
- [perfluorooctane sulfonic acid co-treated with Pectins] results in increased expression of MGMT mRNA (PMID 36331819)
- [perfluorooctane sulfonic acid co-treated with Pectins] results in increased expression of MGST1 mRNA (PMID 36331819)
- [perfluorooctane sulfonic acid co-treated with Pectins] results in increased expression of MGST2 mRNA (PMID 36331819)
- [perfluorooctane sulfonic acid co-treated with Pectins] results in increased expression of MGST3 mRNA (PMID 36331819)
- [perfluorooctane sulfonic acid co-treated with Pectins] results in increased expression of MIB2 mRNA (PMID 36331819)
- [perfluorooctane sulfonic acid co-treated with Pectins] results in decreased expression of MICAL2 mRNA (PMID 36331819)
- [perfluorooctane sulfonic acid co-treated with Pectins] results in decreased expression of MICAL3 mRNA (PMID 36331819)
- [perfluorooctane sulfonic acid co-treated with Pectins] results in increased expression of MICU2 mRNA (PMID 36331819)
- [perfluorooctane sulfonic acid co-treated with Pectins] results in decreased expression of MIEF1 mRNA (PMID 36331819)
- [perfluorooctane sulfonic acid co-treated with Pectins] results in increased expression of MIEF2 mRNA (PMID 36331819)
- [perfluorooctane sulfonic acid co-treated with Pectins] results in increased expression of MIEN1 mRNA (PMID 36331819)
- [perfluorooctane sulfonic acid co-treated with Pectins] results in increased expression of MIF mRNA (PMID 36331819)
- [perfluorooctane sulfonic acid co-treated with Pectins] results in increased expression of MINOS1 mRNA (PMID 36331819)
- [perfluorooctane sulfonic acid co-treated with Pectins] results in increased expression of MIPEP mRNA (PMID 36331819)
- [perfluorooctane sulfonic acid co-treated with Pectins] results in increased expression of MIRT2 mRNA (PMID 36331819)
- [perfluorooctane sulfonic acid co-treated with Pectins] results in decreased expression of MIS12 mRNA (PMID 36331819)
- [perfluorooctane sulfonic acid co-treated with Pectins] results in increased expression of MKNK2 mRNA (PMID 36331819)
- [perfluorooctane sulfonic acid co-treated with Pectins] results in increased expression of MKRN2OS mRNA (PMID 36331819)
- [perfluorooctane sulfonic acid co-treated with Pectins] results in decreased expression of MKRN3 mRNA (PMID 36331819)
- [perfluorooctane sulfonic acid co-treated with Pectins] results in increased expression of MLEC mRNA (PMID 36331819)
- [perfluorooctane sulfonic acid co-treated with Pectins] results in decreased expression of MLF2 mRNA (PMID 36331819)
- [perfluorooctane sulfonic acid co-treated with Pectins] results in increased expression of MLKL mRNA (PMID 36331819)
- [perfluorooctane sulfonic acid co-treated with Pectins] results in decreased expression of MLXIPL mRNA (PMID 36331819)
- [perfluorooctane sulfonic acid co-treated with Pectins] results in increased expression of MLYCD mRNA (PMID 36331819)
- [perfluorooctane sulfonic acid co-treated with Pectins] results in decreased expression of MMD2 mRNA (PMID 36331819)
- [perfluorooctane sulfonic acid co-treated with Pectins] results in decreased expression of MN1 mRNA (PMID 36331819)
- [perfluorooctane sulfonic acid co-treated with Pectins] results in increased expression of MOGAT1 mRNA (PMID 36331819)
- [perfluorooctane sulfonic acid co-treated with Pectins] results in increased expression of MOGAT2 mRNA (PMID 36331819)
- [perfluorooctane sulfonic acid co-treated with Pectins] results in decreased expression of MOGS mRNA (PMID 36331819)
- [perfluorooctane sulfonic acid co-treated with Pectins] results in decreased expression of MON1B mRNA (PMID 36331819)
- [perfluorooctane sulfonic acid co-treated with Pectins] results in decreased expression of MON2 mRNA (PMID 36331819)
- [perfluorooctane sulfonic acid co-treated with Pectins] results in increased expression of MORC4 mRNA (PMID 36331819)
- [perfluorooctane sulfonic acid co-treated with Pectins] results in increased expression of MOSPD1 mRNA (PMID 36331819)
- [perfluorooctane sulfonic acid co-treated with Pectins] results in increased expression of MOSPD2 mRNA (PMID 36331819)
- [perfluorooctane sulfonic acid co-treated with Pectins] results in decreased expression of MOV10 mRNA (PMID 36331819)
- [perfluorooctane sulfonic acid co-treated with Pectins] results in decreased expression of MPHOSPH10 mRNA (PMID 36331819)
- [perfluorooctane sulfonic acid co-treated with Pectins] results in increased expression of MPP1 mRNA (PMID 36331819)
- [perfluorooctane sulfonic acid co-treated with Pectins] results in decreased expression of MPP6 mRNA (PMID 36331819)
- [perfluorooctane sulfonic acid co-treated with Pectins] results in decreased expression of MPPE1 mRNA (PMID 36331819)
- [perfluorooctane sulfonic acid co-treated with Pectins] results in decreased expression of MPRIP mRNA (PMID 36331819)
- [perfluorooctane sulfonic acid co-treated with Pectins] results in decreased expression of MPST mRNA (PMID 36331819)
- [perfluorooctane sulfonic acid co-treated with Pectins] results in increased expression of MPV17 mRNA (PMID 36331819)
- [perfluorooctane sulfonic acid co-treated with Pectins] results in increased expression of MPV17L mRNA (PMID 36331819)
- [perfluorooctane sulfonic acid co-treated with Pectins] results in increased expression of MRAP mRNA (PMID 36331819)
- [perfluorooctane sulfonic acid co-treated with Pectins] results in increased expression of MRAS mRNA (PMID 36331819)
- [perfluorooctane sulfonic acid co-treated with Pectins] results in increased expression of MREG mRNA (PMID 36331819)
- [perfluorooctane sulfonic acid co-treated with Pectins] results in increased expression of MRGPRB11-PS mRNA (PMID 36331819)
- [perfluorooctane sulfonic acid co-treated with Pectins] results in increased expression of MRI1 mRNA (PMID 36331819)
- [perfluorooctane sulfonic acid co-treated with Pectins] results in increased expression of MRM3 mRNA (PMID 36331819)
- [perfluorooctane sulfonic acid co-treated with Pectins] results in increased expression of MROH1 mRNA (PMID 36331819)
- [perfluorooctane sulfonic acid co-treated with Pectins] results in increased expression of MRPL14 mRNA (PMID 36331819)
- [perfluorooctane sulfonic acid co-treated with Pectins] results in increased expression of MRPL15 mRNA (PMID 36331819)
- [perfluorooctane sulfonic acid co-treated with Pectins] results in increased expression of MRPL16 mRNA (PMID 36331819)
- [perfluorooctane sulfonic acid co-treated with Pectins] results in increased expression of MRPL17 mRNA (PMID 36331819)
- [perfluorooctane sulfonic acid co-treated with Pectins] results in increased expression of MRPL19 mRNA (PMID 36331819)
- [perfluorooctane sulfonic acid co-treated with Pectins] results in increased expression of MRPL23 mRNA (PMID 36331819)
- [perfluorooctane sulfonic acid co-treated with Pectins] results in increased expression of MRPL33 mRNA (PMID 36331819)
- [perfluorooctane sulfonic acid co-treated with Pectins] results in increased expression of MRPL45 mRNA (PMID 36331819)
- [perfluorooctane sulfonic acid co-treated with Pectins] results in increased expression of MRPL50 mRNA (PMID 36331819)
- [perfluorooctane sulfonic acid co-treated with Pectins] results in increased expression of MRPL54 mRNA (PMID 36331819)
- [perfluorooctane sulfonic acid co-treated with Pectins] results in increased expression of MRPS28 mRNA (PMID 36331819)
- [perfluorooctane sulfonic acid co-treated with Pectins] results in increased expression of MRPS30 mRNA (PMID 36331819)
- [perfluorooctane sulfonic acid co-treated with Pectins] results in decreased expression of MRPS31 mRNA (PMID 36331819)
- [perfluorooctane sulfonic acid co-treated with Pectins] results in increased expression of MRPS36 mRNA (PMID 36331819)
- [perfluorooctane sulfonic acid co-treated with Pectins] results in increased expression of MS4A1 mRNA (PMID 36331819)
- [perfluorooctane sulfonic acid co-treated with Pectins] results in decreased expression of MSH6 mRNA (PMID 36331819)
- [perfluorooctane sulfonic acid co-treated with Pectins] results in decreased expression of MSL2 mRNA (PMID 36331819)
- [perfluorooctane sulfonic acid co-treated with Pectins] results in increased expression of MSL3L2 mRNA (PMID 36331819)
- [perfluorooctane sulfonic acid co-treated with Pectins] results in increased expression of MSRA mRNA (PMID 36331819)
- [perfluorooctane sulfonic acid co-treated with Pectins] results in decreased expression of MSRB1 mRNA (PMID 36331819)
- [perfluorooctane sulfonic acid co-treated with Pectins] results in increased expression of MSRB2 mRNA (PMID 36331819)
- [perfluorooctane sulfonic acid co-treated with Pectins] results in decreased expression of MSRB3 mRNA (PMID 36331819)
- [perfluorooctane sulfonic acid co-treated with Pectins] results in increased expression of MT1 mRNA (PMID 36331819)
- [perfluorooctane sulfonic acid co-treated with Pectins] results in increased expression of MT2 mRNA (PMID 36331819)
- [perfluorooctane sulfonic acid co-treated with Pectins] results in increased expression of MTAP mRNA (PMID 36331819)
- [perfluorooctane sulfonic acid co-treated with Pectins] results in decreased expression of MTCL2 mRNA (PMID 36331819)
- [perfluorooctane sulfonic acid co-treated with Pectins] results in increased expression of MT-CO1 mRNA (PMID 36331819)
- [perfluorooctane sulfonic acid co-treated with Pectins] results in increased expression of MTERF2 mRNA (PMID 36331819)
- [perfluorooctane sulfonic acid co-treated with Pectins] results in increased expression of MTERF4 mRNA (PMID 36331819)
- [perfluorooctane sulfonic acid co-treated with Pectins] results in decreased expression of MTFP1 mRNA (PMID 36331819)
- [perfluorooctane sulfonic acid co-treated with Pectins] results in increased expression of MTHFD1L mRNA (PMID 36331819)
- [perfluorooctane sulfonic acid co-treated with Pectins] results in decreased expression of MTHFR mRNA (PMID 36331819)
- [perfluorooctane sulfonic acid co-treated with Pectins] results in decreased expression of MUG1 mRNA (PMID 36331819)
- [perfluorooctane sulfonic acid co-treated with Pectins] results in decreased expression of MUG2 mRNA (PMID 36331819)
- [perfluorooctane sulfonic acid co-treated with Pectins] results in decreased expression of MUP1 mRNA (PMID 36331819)
- [perfluorooctane sulfonic acid co-treated with Pectins] results in decreased expression of MUP11 mRNA (PMID 36331819)
- [perfluorooctane sulfonic acid co-treated with Pectins] results in decreased expression of MUP12 mRNA (PMID 36331819)
- [perfluorooctane sulfonic acid co-treated with Pectins] results in decreased expression of MUP14 mRNA (PMID 36331819)
- [perfluorooctane sulfonic acid co-treated with Pectins] results in decreased expression of MUP15 mRNA (PMID 36331819)
- [perfluorooctane sulfonic acid co-treated with Pectins] results in decreased expression of MUP16 mRNA (PMID 36331819)
- [perfluorooctane sulfonic acid co-treated with Pectins] results in decreased expression of MUP17 mRNA (PMID 36331819)
- [perfluorooctane sulfonic acid co-treated with Pectins] results in decreased expression of MUP18 mRNA (PMID 36331819)
- [perfluorooctane sulfonic acid co-treated with Pectins] results in decreased expression of MUP19 mRNA (PMID 36331819)
- [perfluorooctane sulfonic acid co-treated with Pectins] results in decreased expression of MUP2 mRNA (PMID 36331819)
- [perfluorooctane sulfonic acid co-treated with Pectins] results in decreased expression of MUP21 mRNA (PMID 36331819)
- [perfluorooctane sulfonic acid co-treated with Pectins] results in decreased expression of MUP3 mRNA (PMID 36331819)
- [perfluorooctane sulfonic acid co-treated with Pectins] results in decreased expression of MUP7 mRNA (PMID 36331819)
- [perfluorooctane sulfonic acid co-treated with Pectins] results in decreased expression of MUP9 mRNA (PMID 36331819)
- [perfluorooctane sulfonic acid co-treated with Pectins] results in decreased expression of MUP-PS12 mRNA (PMID 36331819)
- [perfluorooctane sulfonic acid co-treated with Pectins] results in increased expression of MVP mRNA (PMID 36331819)
- [perfluorooctane sulfonic acid co-treated with Pectins] results in increased expression of MYC mRNA (PMID 36331819)
- [perfluorooctane sulfonic acid co-treated with Pectins] results in increased expression of MYH14 mRNA (PMID 36331819)
- [perfluorooctane sulfonic acid co-treated with Pectins] results in decreased expression of MYLK mRNA (PMID 36331819)
- [perfluorooctane sulfonic acid co-treated with Pectins] results in increased expression of MYO15B mRNA (PMID 36331819)
- [perfluorooctane sulfonic acid co-treated with Pectins] results in decreased expression of MYO1B mRNA (PMID 36331819)
- [perfluorooctane sulfonic acid co-treated with Pectins] results in decreased expression of MYO1D mRNA (PMID 36331819)
- [perfluorooctane sulfonic acid co-treated with Pectins] results in decreased expression of MYO1E mRNA (PMID 36331819)
- [perfluorooctane sulfonic acid co-treated with Pectins] results in increased expression of MYO5B mRNA (PMID 36331819)
- [perfluorooctane sulfonic acid co-treated with Pectins] results in decreased expression of NAA15 mRNA (PMID 36331819)
- [perfluorooctane sulfonic acid co-treated with Pectins] results in increased expression of NAA38 mRNA (PMID 36331819)
- [perfluorooctane sulfonic acid co-treated with Pectins] results in decreased expression of NAA60 mRNA (PMID 36331819)
- [perfluorooctane sulfonic acid co-treated with Pectins] results in increased expression of NABP1 mRNA (PMID 36331819)
- [perfluorooctane sulfonic acid co-treated with Pectins] results in increased expression of NADK mRNA (PMID 36331819)
- [perfluorooctane sulfonic acid co-treated with Pectins] results in increased expression of NAGK mRNA (PMID 36331819)
- [perfluorooctane sulfonic acid co-treated with Pectins] results in decreased expression of NAT8F1 mRNA (PMID 36331819)
- [perfluorooctane sulfonic acid co-treated with Pectins] results in decreased expression of NAT8F2 mRNA (PMID 36331819)
- [perfluorooctane sulfonic acid co-treated with Pectins] results in increased expression of NAT8F4 mRNA (PMID 36331819)
- [perfluorooctane sulfonic acid co-treated with Pectins] results in increased expression of NAXE mRNA (PMID 36331819)
- [perfluorooctane sulfonic acid co-treated with Pectins] results in increased expression of NBEAL1 mRNA (PMID 36331819)
- [perfluorooctane sulfonic acid co-treated with Pectins] results in decreased expression of NBR1 mRNA (PMID 36331819)
- [perfluorooctane sulfonic acid co-treated with Pectins] results in decreased expression of NCMAP mRNA (PMID 36331819)
- [perfluorooctane sulfonic acid co-treated with Pectins] results in decreased expression of NCSTN mRNA (PMID 36331819)
- [perfluorooctane sulfonic acid co-treated with Pectins] results in increased expression of NDFIP2 mRNA (PMID 36331819)
- [perfluorooctane sulfonic acid co-treated with Pectins] results in decreased expression of NDRG2 mRNA (PMID 36331819)
- [perfluorooctane sulfonic acid co-treated with Pectins] results in increased expression of NDUFA7 mRNA (PMID 36331819)
- [perfluorooctane sulfonic acid co-treated with Pectins] results in increased expression of NDUFB4 mRNA (PMID 36331819)
- [perfluorooctane sulfonic acid co-treated with Pectins] results in increased expression of NEAT1 mRNA (PMID 36331819)
- [perfluorooctane sulfonic acid co-treated with Pectins] results in increased expression of NEBL mRNA (PMID 36331819)
- [perfluorooctane sulfonic acid co-treated with Pectins] results in decreased expression of NEDD4L mRNA (PMID 36331819)
- [perfluorooctane sulfonic acid co-treated with Pectins] results in increased expression of NEDD9 mRNA (PMID 36331819)
- [perfluorooctane sulfonic acid co-treated with Pectins] results in increased expression of NEK2 mRNA (PMID 36331819)
- [perfluorooctane sulfonic acid co-treated with Pectins] results in increased expression of NEK6 mRNA (PMID 36331819)
- [perfluorooctane sulfonic acid co-treated with Pectins] results in increased expression of NENF mRNA (PMID 36331819)
- [perfluorooctane sulfonic acid co-treated with Pectins] results in decreased expression of NFASC mRNA (PMID 36331819)
- [perfluorooctane sulfonic acid co-treated with Pectins] results in decreased expression of NFAT5 mRNA (PMID 36331819)
- [perfluorooctane sulfonic acid co-treated with Pectins] results in decreased expression of NFATC3 mRNA (PMID 36331819)
- [perfluorooctane sulfonic acid co-treated with Pectins] results in decreased expression of NFIC mRNA (PMID 36331819)
- [perfluorooctane sulfonic acid co-treated with Pectins] results in decreased expression of NFIL3 mRNA (PMID 36331819)
- [perfluorooctane sulfonic acid co-treated with Pectins] results in decreased expression of NFIX mRNA (PMID 36331819)
- [perfluorooctane sulfonic acid co-treated with Pectins] results in decreased expression of NFKB1 mRNA (PMID 36331819)
- [perfluorooctane sulfonic acid co-treated with Pectins] results in decreased expression of NFKBIA mRNA (PMID 36331819)
- [perfluorooctane sulfonic acid co-treated with Pectins] results in increased expression of NFKBIL1 mRNA (PMID 36331819)
- [perfluorooctane sulfonic acid co-treated with Pectins] results in increased expression of NFS1 mRNA (PMID 36331819)
- [perfluorooctane sulfonic acid co-treated with Pectins] results in decreased expression of NHERF2 mRNA (PMID 36331819)
- [perfluorooctane sulfonic acid co-treated with Pectins] results in increased expression of NHP2 mRNA (PMID 36331819)
- [perfluorooctane sulfonic acid co-treated with Pectins] results in increased expression of NIPA1 mRNA (PMID 36331819)
- [perfluorooctane sulfonic acid co-treated with Pectins] results in decreased expression of NIPBL mRNA (PMID 36331819)
- [perfluorooctane sulfonic acid co-treated with Pectins] results in increased expression of NLN mRNA (PMID 36331819)
- [perfluorooctane sulfonic acid co-treated with Pectins] results in decreased expression of NLRP12 mRNA (PMID 36331819)
- [perfluorooctane sulfonic acid co-treated with Pectins] results in decreased expression of NME7 mRNA (PMID 36331819)
- [perfluorooctane sulfonic acid co-treated with Pectins] results in increased expression of NMRK1 mRNA (PMID 36331819)
- [perfluorooctane sulfonic acid co-treated with Pectins] results in increased expression of NMT2 mRNA (PMID 36331819)
- [perfluorooctane sulfonic acid co-treated with Pectins] results in decreased expression of NOL10 mRNA (PMID 36331819)
- [perfluorooctane sulfonic acid co-treated with Pectins] results in increased expression of NOL3 mRNA (PMID 36331819)
- [perfluorooctane sulfonic acid co-treated with Pectins] results in decreased expression of NOL9 mRNA (PMID 36331819)
- [perfluorooctane sulfonic acid co-treated with Pectins] results in decreased expression of NOS3 mRNA (PMID 36331819)
- [perfluorooctane sulfonic acid co-treated with Pectins] results in increased expression of NPDC1 mRNA (PMID 36331819)
- [perfluorooctane sulfonic acid co-treated with Pectins] results in increased expression of NPM1 mRNA (PMID 36331819)
- [perfluorooctane sulfonic acid co-treated with Pectins] results in increased expression of NPNT mRNA (PMID 36331819)
- [perfluorooctane sulfonic acid co-treated with Pectins] results in decreased expression of NPR2 mRNA (PMID 36331819)
- [perfluorooctane sulfonic acid co-treated with Pectins] results in decreased expression of NPRL2 mRNA (PMID 36331819)
- [perfluorooctane sulfonic acid co-treated with Pectins] results in increased expression of NQO1 mRNA (PMID 36331819)
- [perfluorooctane sulfonic acid co-treated with Pectins] results in increased expression of NQO2 mRNA (PMID 36331819)
- [perfluorooctane sulfonic acid co-treated with Pectins] results in decreased expression of NR0B2 mRNA (PMID 36331819)
- [perfluorooctane sulfonic acid co-treated with Pectins] results in decreased expression of NR1D1 mRNA (PMID 36331819)
- [perfluorooctane sulfonic acid co-treated with Pectins] results in decreased expression of NR1H2 mRNA (PMID 36331819)
- [perfluorooctane sulfonic acid co-treated with Pectins] results in decreased expression of NR2F6 mRNA (PMID 36331819)
- [perfluorooctane sulfonic acid co-treated with Pectins] results in decreased expression of NRBF2 mRNA (PMID 36331819)
- [perfluorooctane sulfonic acid co-treated with Pectins] results in decreased expression of NRBP2 mRNA (PMID 36331819)
- [perfluorooctane sulfonic acid co-treated with Pectins] results in decreased expression of NRF1 mRNA (PMID 36331819)
- [perfluorooctane sulfonic acid co-treated with Pectins] results in increased expression of NRG1 mRNA (PMID 36331819)
- [perfluorooctane sulfonic acid co-treated with Pectins] results in decreased expression of NRN1 mRNA (PMID 36331819)
- [perfluorooctane sulfonic acid co-treated with Pectins] results in decreased expression of NRP1 mRNA (PMID 36331819)
- [perfluorooctane sulfonic acid co-treated with Pectins] results in decreased expression of NSD3 mRNA (PMID 36331819)
- [perfluorooctane sulfonic acid co-treated with Pectins] results in increased expression of NSMCE1 mRNA (PMID 36331819)
- [perfluorooctane sulfonic acid co-treated with Pectins] results in decreased expression of NSMF mRNA (PMID 36331819)
- [perfluorooctane sulfonic acid co-treated with Pectins] results in increased expression of NT5DC1 mRNA (PMID 36331819)
- [perfluorooctane sulfonic acid co-treated with Pectins] results in increased expression of NT5E mRNA (PMID 36331819)
- [perfluorooctane sulfonic acid co-treated with Pectins] results in increased expression of NTM mRNA (PMID 36331819)
- [perfluorooctane sulfonic acid co-treated with Pectins] results in increased expression of NTMT1 mRNA (PMID 36331819)
- [perfluorooctane sulfonic acid co-treated with Pectins] results in increased expression of NTPCR mRNA (PMID 36331819)
- [perfluorooctane sulfonic acid co-treated with Pectins] results in decreased expression of NUAK2 mRNA (PMID 36331819)
- [perfluorooctane sulfonic acid co-treated with Pectins] results in increased expression of NUDCD2 mRNA (PMID 36331819)
- [perfluorooctane sulfonic acid co-treated with Pectins] results in increased expression of NUDT16 mRNA (PMID 36331819)
- [perfluorooctane sulfonic acid co-treated with Pectins] results in increased expression of NUDT19 mRNA (PMID 36331819)
- [perfluorooctane sulfonic acid co-treated with Pectins] results in increased expression of NUDT2 mRNA (PMID 36331819)
- [perfluorooctane sulfonic acid co-treated with Pectins] results in increased expression of NUDT21 mRNA (PMID 36331819)
- [perfluorooctane sulfonic acid co-treated with Pectins] results in increased expression of NUDT4 mRNA (PMID 36331819)
- [perfluorooctane sulfonic acid co-treated with Pectins] results in increased expression of NUDT5 mRNA (PMID 36331819)
- [perfluorooctane sulfonic acid co-treated with Pectins] results in decreased expression of NUDT7 mRNA (PMID 36331819)
- [perfluorooctane sulfonic acid co-treated with Pectins] results in decreased expression of NUP153 mRNA (PMID 36331819)
- [perfluorooctane sulfonic acid co-treated with Pectins] results in decreased expression of NUP62 mRNA (PMID 36331819)
- [perfluorooctane sulfonic acid co-treated with Pectins] results in decreased expression of NUP62CL mRNA (PMID 36331819)
- [perfluorooctane sulfonic acid co-treated with Pectins] results in decreased expression of NUP93 mRNA (PMID 36331819)
- [perfluorooctane sulfonic acid co-treated with Pectins] results in increased expression of NUS1 mRNA (PMID 36331819)
- [perfluorooctane sulfonic acid co-treated with Pectins] results in increased expression of NUSAP1 mRNA (PMID 36331819)
- [perfluorooctane sulfonic acid co-treated with Pectins] results in decreased expression of OBOX4-PS1 mRNA (PMID 36331819)
- [perfluorooctane sulfonic acid co-treated with Pectins] results in decreased expression of OBP2A mRNA (PMID 36331819)
- [perfluorooctane sulfonic acid co-treated with Pectins] results in increased expression of OCIAD2 mRNA (PMID 36331819)
- [perfluorooctane sulfonic acid co-treated with Pectins] results in decreased expression of OCSTAMP mRNA (PMID 36331819)
- [perfluorooctane sulfonic acid co-treated with Pectins] results in increased expression of ODR4 mRNA (PMID 36331819)
- [perfluorooctane sulfonic acid co-treated with Pectins] results in decreased expression of OGFR mRNA (PMID 36331819)
- [perfluorooctane sulfonic acid co-treated with Pectins] results in increased expression of OIP5 mRNA (PMID 36331819)
- [perfluorooctane sulfonic acid co-treated with Pectins] results in decreased expression of OLIG1 mRNA (PMID 36331819)
- [perfluorooctane sulfonic acid co-treated with Pectins] results in increased expression of OPHN1 mRNA (PMID 36331819)
- [perfluorooctane sulfonic acid co-treated with Pectins] results in decreased expression of OR5M3B mRNA (PMID 36331819)
- [perfluorooctane sulfonic acid co-treated with Pectins] results in increased expression of ORM2 mRNA (PMID 36331819)
- [perfluorooctane sulfonic acid co-treated with Pectins] results in increased expression of ORM3 mRNA (PMID 36331819)
- [perfluorooctane sulfonic acid co-treated with Pectins] results in increased expression of OSBPL3 mRNA (PMID 36331819)
- [perfluorooctane sulfonic acid co-treated with Pectins] results in decreased expression of OSER1 mRNA (PMID 36331819)
- [perfluorooctane sulfonic acid co-treated with Pectins] results in decreased expression of OSGIN1 mRNA (PMID 36331819)
- [perfluorooctane sulfonic acid co-treated with Pectins] results in increased expression of OST4 mRNA (PMID 36331819)
- [perfluorooctane sulfonic acid co-treated with Pectins] results in decreased expression of OTUD7B mRNA (PMID 36331819)
- [perfluorooctane sulfonic acid co-treated with Pectins] results in decreased expression of OTULIN mRNA (PMID 36331819)
- [perfluorooctane sulfonic acid co-treated with Pectins] results in increased expression of OXLD1 mRNA (PMID 36331819)
- [perfluorooctane sulfonic acid co-treated with Pectins] results in increased expression of P2RX4 mRNA (PMID 36331819)
- [perfluorooctane sulfonic acid co-treated with Pectins] results in increased expression of P2RY14 mRNA (PMID 36331819)
- [perfluorooctane sulfonic acid co-treated with Pectins] results in decreased expression of P3H1 mRNA (PMID 36331819)
- [perfluorooctane sulfonic acid co-treated with Pectins] results in decreased expression of P4HA1 mRNA (PMID 36331819)
- [perfluorooctane sulfonic acid co-treated with Pectins] results in increased expression of PACS2 mRNA (PMID 36331819)
- [perfluorooctane sulfonic acid co-treated with Pectins] results in increased expression of PACSIN2 mRNA (PMID 36331819)
